MNXR179417: RXN-1481

Reaction: (2R,3S,4S)-3,4-leucopelargonidin + NADPH = NADP(+) + afzelechin
Not balanced or not checked.
Compounds:
- (2R,3S,4S)-3,4-leucopelargonidin (MNXM2221; chebi:17343), C15H14O6, charge 0, SMILES OC1=CC=C([C@H]2OC3=C(C(O)=CC(O)=C3)[C@H](O)[C@@H]2O)C=C1
- NADPH (MNXM738702; chebi:57783), C21H26N7O17P3, charge -4, SMILES NC(=O)C1=CN([C@@H]2O[C@H](COP(=O)([O-])OP(=O)([O-])OC[C@H]3O[C@@H](N4C=NC5=C4N=CN=C5N)[C@H](OP(=O)([O-])[O-])[C@@H]3O)[C@@H](O)[C@H]2O)C=CC1
- NADP(+) (MNXM5; chebi:58349), C21H25N7O17P3, charge -3, SMILES NC(=O)C1=CC=C[N+]([C@@H]2O[C@H](COP(=O)([O-])OP(=O)([O-])OC[C@H]3O[C@@H](N4C=NC5=C4N=CN=C5N)[C@H](OP(=O)([O-])[O-])[C@@H]3O)[C@@H](O)[C@H]2O)=C1
- afzelechin (MNXM740627; chebi:2507), C15H14O5, charge 0, SMILES OC1=CC=C([C@H]2OC3=C(C[C@@H]2O)C(O)=CC(O)=C3)C=C1

The same reaction in each source database:
- ModelSEED rxn30793 (RXN-1481; reac_667): NADPH + cis-3,4-Leucopelargonidin = NADP + Afzelechin
